Pathway figure: COPD creates a favourable microenvironment for lung cancer initiation and progression
Paper: Protein phosphatase 2A (PP2A): a key phosphatase in the progression of chronic obstructive pulmonary disease (COPD) to lung cancer. Cassandra P. Nader, et al. Respir Res. 2019;20:222. PMC6798356, Fig. 2
Text mining of the figure suggests these Homo sapiens genes: TNF, CDH1, S100A4, SET, COPD

Caption: COPD creates a favourable microenvironment for lung cancer initiation and progression. During COPD the p38 MAPK pathway is activated. P38 MAPK activates MK2, subsequently mediating the phosphorylation and thereby the inactivation of TTP. Therefore, TTP is unable to degrade the mRNA of proinflammatory cytokines (TNF, IL-6, IL-8), metalloproteinases 9 and 12 (MMP9 and MMP12), and cathepsin S (CTSS). Simultaneously endogenous inhibitors CIP2A and SET are upregulated and inhibit PP2A activity, reducing the dephosphorylation and thus activation of TTP. Cytokine secretion results in the recruitment of neutrophils and monocytes. All of the above collectively create a sustained chronic inflammatory environment, which feeds further secretion of MMP9, MMP12 and CTSS to promote proteolysis. These factors degrade the ECM in the lung parenchyma leading to subsequent airspace enlargement and rbm fragmentation. The expression of epithelial marker E-cadherin is decreased, whilst the expression of mesenchymal markers vimentin and S100A4 is increased, in conjunction with increased VEGF secretion. Chronic inflammation and high proteolytic activity collectively create an ideal niche for epithelial to mesenchymal transition (EMT), promoting the oncogenic transformation of resident cells of the lung, and encouraging LC initiation and progression
